Ro 15-4513
organism not stated, Comparative Toxicogenomics Database, MeSH C042957

Ro 15-4513 results in increased activity of protein:
- GABRA4 (PMID 16162846)
